MIR657 (microRNA 657)
Signalling relations curated in SPIKE. Organism: Homo sapiens.

- Downstream: MIR657 inhibits (-) IGF2R. ELISA [Lv 2008, PMID 18602895]